8'-apo-carotenoid 13,14-cleaving dioxygenase
EC 1.13.11.82
Class: Oxidoreductases > Acting on single donors with incorporation of molecular oxygen (oxygenases) > With incorporation of two atoms of oxygen
Systematic name: 8'-apo-beta-carotenal:oxygen 13,14-dioxygenase (bond-cleaving)
Also called: NACOX1 (gene name)

Reaction
8'-apo-beta-carotenal + O2 = 13-apo-beta-carotenone + 2,6-dimethyldeca-2,4,6,8-tetraenedial

Reactions in KEGG
all-trans-8'-Apo-beta-carotenal + Oxygen <=> 13-Apo-beta-carotenone + 2,6-Dimethyldeca-2,4,6,8-tetraenedial (R11052)

Substrates
8'-apo-beta-carotenal; O2

Products
13-apo-beta-carotenone; 2,6-dimethyldeca-2,4,6,8-tetraenedial

Comment
Isolated from the bacterium Novosphingobium aromaticivorans. It is less active with 4'-apo-beta-carotenal and gamma-carotene.

Orthologs
8'-apo-carotenoid 13,14-cleaving dioxygenase (K21822)

History
EC 1.13.11.82 created 2015

References
Kim YS et al. Characterization of an apo-carotenoid 13,14-dioxygenase from Novosphingobium aromaticivorans that converts beta-apo-8'-carotenal to beta-apo-13-carotenone. Biotechnol Lett 34:1851-6 (2012) PMID:22711425
